LINC02015 (Homo sapiens): relations recorded in Comparative Toxicogenomics Database

LINC02015 is affected by S-(1,2-dichlorovinyl)-L-cysteine [PMID 35811015]; benzo[a]pyrene [PMID 32234424]; birabresib [PMID 35486664]; lipopolysaccharide [PMID 35811015]; sodium arsenite [PMID 34032870].